Organism: Mycoplasmoides genitalium (strain ATCC 33530 / DSM 19775 / NCTC 10195 / G37) (Mycoplasma genitalium)

Sub-pathway: CoA from (R)-pantothenate
Step 5 of 5: Dephospho-CoA kinase, gene coaE (MG264), UniProt P47506, EC 2.7.1.24
  3'-dephospho-CoA + ATP = ADP + CoA + H(+) [RHEA:18245]
  Location: Cytoplasm
  Evidence for the pathway: by sequence model

Pathway: coenzyme A biosynthesis (cofactor biosynthesis) in Mycoplasmoides genitalium (strain ATCC 33530 / DSM 19775 / NCTC 10195 / G37) (Mycoplasma genitalium).
